An enzyme class
Reactions measured:
- 4-Hydroxymandelonitrile + UDPglucose <-> UDP + Dhurrin
- UDPglucose + (S)-4-Hydroxymandelonitrile <-> UDP + Dhurrin
- UDPglucose + Cyanohydrin <-> UDP + Cyanoglycoside
- UDPglucose + Mandelonitrile <-> UDP + (S)-Mandelonitrile beta-D-glucoside
- UDPglucose + Geraniol <-> UDP + Geranyl beta-D-glucoside
- UDPglucose + beta-Citronellol <-> UDP + beta-Citronellyl beta-D-glucoside
- UDPglucose + Nerol <-> UDP + Neryl beta-D-glucoside
- UDPglucose + 1-Hexanol <-> UDP + Hexyl beta-D-glucoside
- UDPglucose + Leaf alcohol <-> UDP + cis-3-Hexenyl beta-D-glucoside
- UDPglucose + 2-Hydroxy-3-methoxybenzyl alcohol <-> UDP + 2-Hydroxy-3-methoxyphenylmethyl beta-D-glucoside
- UDPglucose + 3-Methyl-3-buten-1-ol <-> UDP + 3-Methyl-3-butenyl beta-D-glucoside
- UDPglucose + Prenol <-> UDP + 3-Methyl-2-butenyl beta-D-glucoside

EC 2.4.1.85, cyanohydrin beta-glucosyltransferase (SABIO-RK enzyme)
Other names: UDP-D-glucose:(S)-4-hydroxymandelonitrile beta-D-glucosyltransferase; uridine diphosphoglucose-p-hydroxymandelonitrile glucosyltransferase; UDP-glucose-p-hydroxymandelonitrile glucosyltransferase; uridine diphosphoglucose-cyanohydrin glucosyltransferase; uridine diphosphoglucose:aldehyde cyanohydrin beta-glucosyltransferase; UDP-glucose:(S)-4-hydroxymandelonitrile beta-D-glucosyltransferase; UGT85B1; UDP-glucose:p-hydroxymandelonitrile-O-glucosyltransferase
Class: Transferases > Glycosyltransferases > Hexosyltransferases